ANO3: pathway-derived functional interactions
Reactome functional interaction network. Organism: Homo sapiens.

- ANO3 acts on [activation] TMPRSS2.
- ANO3 is acted on by [activation] CLCA1, CLCA2, CLCA4.